MNXR136194: CDP-glycerol:poly(glycerophosphate) glycerophosphotransferase

Reaction: 45 CMP + Prenol-45n teichoic acid = N-acetyl-beta-D-mannosaminyl-(1->4)-N-acetyl-alpha-D-glucosaminyl di-trans,octa-cis-undecaprenyl diphosphate + 45 CDP-glycerol
Not balanced or not checked.
Compounds:
- CMP (MNXM1103302; chebi:60377), C9H12N3O8P, charge -2, SMILES NC1=NC(=O)N([C@@H]2O[C@H](COP(=O)([O-])[O-])[C@@H](O)[C@H]2O)C=C1
- Prenol-45n teichoic acid (MNXM7696; biggM:prenoN_acid)
- N-acetyl-beta-D-mannosaminyl-(1->4)-N-acetyl-alpha-D-glucosaminyl di-trans,octa-cis-undecaprenyl diphosphate (MNXM1368942; chebi:132210), C71H116N2O17P2, charge -2, SMILES CC(=O)N[C@@H]1[C@H](O[C@H]2[C@H](O)[C@@H](NC(C)=O)[C@@H](OP(=O)([O-])OP(=O)([O-])OC/C=C(/C)CC/C=C(/C)CC/C=C(/C)CC/C=C(/C)CC/C=C(/C)CC/C=C(/C)CC/C=C(/C)CC/C=C(/C)CC/C=C(\C)CC/C=C(\C)CCC=C(C)C)O[C@@H]2CO)O[C@H](CO)[C@@H](O)[C@@H]1O
- CDP-glycerol (MNXM740148; chebi:58311), C12H19N3O13P2, charge -2, SMILES NC1=NC(=O)N([C@@H]2O[C@H](COP(=O)([O-])OP(=O)([O-])OC[C@H](O)CO)[C@@H](O)[C@H]2O)C=C1
EC numbers: 2.7.8.12 (teichoic acid poly(glycerol phosphate) polymerase)

The same reaction in each source database:
- ModelSEED rxn10192 (CDP-glycerol:poly(glycerophosphate) glycerophosphotransferase): 45 CDPglycerol + N-Acetyl-beta-D-mannosaminyl-1,4-N-acetyl-D- glucosaminyldiphosphoundecaprenol = 45 CMP + 45 H+ + Prenol-45n teichoic acid
